5-thio-D-glucose
Mus musculus, Comparative Toxicogenomics Database, MeSH C003002

Interactions in context:
- 5-thio-D-glucose inhibits the reaction [Streptozocin results in decreased expression of SLC2A2 mRNA] (PMID 12137914)
